Protein: LMNB1 (lamin B1)
Species: Homo sapiens
Database: PhosphoSitePlus regulatory sites
Protein type: Cytoskeletal
UniProt: P20700

Modified sites with a known effect (4):
- K134 acetylation: DLNGAQIkLREYEAA | domain Filament | function: protein stabilization | process: cell cycle regulation; DNA repair, inhibited | note: K134 acetylation may stabilize LMNB1, maintaining nuclear periphery integrity during viral infections, impacts G1 to S phase cell cycle transition, reduces laminar association with chromatin, delays recruitment of cNHEJ repair factor 53BP1 to DNA repair foci | PMID 33533922
- S395 phosphorylation: LKLSPSPsSRVTVSR | process: cell cycle regulation | PMID 8663071
- S405 phosphorylation: VTVSRASsSRSVRTT | process: cell cycle regulation | PMID 8663071
- T575 phosphorylation: ELFHQQGtPRASNRS | function: molecular association, regulation; intracellular localization | protein binding: Oct1 (disrupted) | PMID 28542436
